Reaction: 2 L-histidine (MNXM1107769) + L-tryptophan (MNXM741553) = Histidyl-Tryptophanyl-Histidine (MNXM744751) + 2 H2O (WATER)
Mass and charge balanced.

The same reaction in each source database:
- BiGG: 2 L-Histidine + L-Tryptophan = 2 H2O H2O + Histidyl-Tryptophanyl-Histidine

Names: Metabolism (Formation/Degradation) of HisTrpHis

Source identifiers: BiGG HISTRPHISr
MetaNetX MNXR158230
